lupane
organism not stated, Comparative Toxicogenomics Database, MeSH C480546

Lupane results in increased activity of protein:
- CASP3 (PMID 20026015)

Lupane results in decreased susceptibility to protein:
- VEGFA (PMID 20026015)
